# spoVT regulon

Organism: Bacillus subtilis subsp. subtilis str. 168
Source: Abasy Atlas

Activated targets (16):
- ligd (BSU13400), ATP-dependent DNA ligase subunit; 5'-2-deoxyribose-5-phosphate (dRP) lyase: weak evidence
- ylyA (BSU15440), hypothetical protein: weak evidence
- sspD (BSU13470), small acid-soluble spore protein D: weak evidence
- sspB (BSU09750), small acid-soluble spore protein B: weak evidence
- spoVAEB (BSU23402), stage V sporulation protein AEB: weak evidence
- spoVAEA (BSU23401), stage V sporulation protein AE: weak evidence
- sspA (BSU29570), small acid-soluble spore protein A: weak evidence
- lysA (BSU23380), diaminopimelate decarboxylase: weak evidence
- spoVAB (BSU23430), stage V sporulation protein AB: weak evidence
- spoIVB (BSU24230), peptidase S55: weak evidence
- yteA (BSU30840), hypothetical protein: weak evidence
- ku (BSU13410), ATP-dependent DNA ligase subunit Ku; AP/deoxyribose 5'-phosphate (5'-dRP)-lyase: weak evidence
- spoVAC (BSU23420), stage V sporulation protein AC: weak evidence
- spoVAA (BSU23440), stage V sporulation protein AA: weak evidence
- spoVAF (BSU23390), stage V sporulation protein AF: weak evidence
- spoVAD (BSU23410), stage V sporulation protein AD: weak evidence

Repressed targets (20):
- gerAA (BSU33050), spore germination protein A1: weak evidence
- gerAB (BSU33060), spore germination protein A2: weak evidence
- gerAC (BSU33070), spore germination protein A3: weak evidence
- gdh (BSU03930), glucose 1-dehydrogenase: weak evidence
- fabL (BSU08650), enoyl-[acyl-carrier-protein] reductase [NADPH] FabL: weak evidence
- ykoS (BSU13380), membrane protein: weak evidence
- ykoT (BSU13390), glycosyltransferase YkoT: weak evidence
- gerKB (BSU03720), spore germination protein KB: weak evidence
- gerKC (BSU03710), spore germination protein KC: weak evidence
- gerKA (BSU03700), spore germination protein KA: weak evidence
- ybxH (BSU02080), hypothetical protein: weak evidence
- sspE (BSU08660), small acid-soluble spore protein gamma-type: weak evidence
- gpr (BSU25540), germination protease: weak evidence
- ylzJ (BSU16799), hypothetical protein: weak evidence
- tepA (BSU16790), translocation-enhancing protein TepA: weak evidence
- glcU (BSU03920), glucose uptake protein GlcU: weak evidence
- yqjB (BSU23940), L,D-transpeptidase YqjB: weak evidence
- yqjC (BSU23930), hypothetical protein: weak evidence
- spoIIP (BSU25530), stage II sporulation protein P: weak evidence
- csgA (BSU02070), sigma-G-dependent sporulation-specific SASP protein: weak evidence

Regulator gene: BSU00560, transcriptional regulator of sporulation / germination
